Organism: Williopsis jadinii (Torula yeast) (Cyberlindnera jadinii)

Sub-pathway: (S)-allantoin from urate
Step 1 of 3: Uricase, UniProt P78609, EC 1.7.3.3
  urate + O2 + H2O = 5-hydroxyisourate + H2O2 [RHEA:21368]
  Location: Peroxisome
  Function: Catalyzes the oxidation of uric acid to 5-hydroxyisourate, which is further processed to form (S)-allantoin.

Pathway: urate degradation (purine metabolism) in Williopsis jadinii (Torula yeast) (Cyberlindnera jadinii).
